A drug

Properties
* Formula: CO3. 10H2O. 2Na
* Exact mass: 286.0699
* Mol weight: 286.14

Efficacy
* Pharmaceutic aid (alkalizing)

Name of this drug: Sodium carbonate hydrate (JP18)
KEGG drug D01780

Classification
* Drugs listed in the Japanese Pharmacopoeia > Chemicals

Cross-references
* CAS: 6132-02-1
* PubChem: 7848842
* ChEBI: 32141
* LigandBox: D01780
* NIKKAJI: J644.129G
